NNK (carcinogen) (cpd15157) in ModelSEED biochemistry

formula C10H13N3O2, charge 0, mass 207.0; SMILES CN(CCCC(=O)c1cccnc1)N=O; InChIKey FLAQQSHRLBFIEZ-UHFFFAOYSA-N

Synonyms: 4-(N-methyl-N-nitrosamino)-1-(3-pyridyl)-1-butanone; 4-(N-nitrosomethylamino)-1-(3-pyridyl)butan-1-one; 4-(N-Nitrosomethylamino)-1-(3-pyridyl)-1-butanone; 4-(methylnitrosamino)-1-(3-pyridyl)-1-butanone; 4-[methyl(nitroso)amino]-1-(pyridin-3-yl)butan-1-one; NMK; NNK

KEGG C16453; MetaCyc CPD-21234

Consumed in:
- NADPH + H+ + NNK (carcinogen) <=> NADP + 4-(Methylnitrosamino)-1-(3-pyridyl)-1-butanol (rxn16257, EC 1.1.1.146, 1.1.1.184)
- NADPH + O2 + H+ + NNK (carcinogen) => H2O + NADP + 4-[(Hydroxymethyl)nitrosoamino]-1-(3-pyridinyl)-1-butanone (rxn16258, EC 1.14.14.1)
- NADPH + O2 + H+ + NNK (carcinogen) => H2O + NADP + 4-Hydroxy-4-(methylnitrosoamino)-1-(3-pyridinyl)-1-butanone (rxn16260)
- NNK (carcinogen) <=> 4-(Methylnitrosamino)-1-(1-oxido-3-pyridinyl)-1-butanone (rxn16266)